iECIAI1_1343: Tyrosine metabolism
Organism: Escherichia coli IAI1
2 reactions and 2 genes.
The model file names no subsystems; reactions are grouped by the subsystem or pathway that their identifiers have in BiGG, VMH, KEGG or MetaCyc, so a group may be only a fragment of its pathway.

1. 2-hydroxyhepta-2,4-diene-1,7-dioate isomerase (HHDDI)
   2-Hydroxyhepta-2-4-dienedioate <-> 2-Oxohept-3-ene-1,7-dioate  (cytosol)
   Genes: hpaG [ECIAI1_4575]

2. 2-oxo-hept-3-ene-1,7-dioate hydratase (OHEDH), EC 4.2.1.-
   2-Oxohept-3-ene-1,7-dioate + H2O -> 2,4-Dihydroxyhept-2-enedioate  (cytosol)
   Genes: hpaH [ECIAI1_4571]

Genes: hpaG, hpaH